Macrophage membrane-coated nanomaterials and macrophage-based microrobot for the treatment of digestive system tumor
Nanomaterials modulate tumor-associated macrophages for the treatment of digestive system tumors☆. Hao Li, et al. Bioact Mater. 2024 Jun;36(NA). PMC10965438, F15

Macrophage membrane-coated nanomaterials and macrophage-based microrobot for the treatment of digestive system tumor.(A) Macrophage membrane-coated nanomaterials for the treatment of CRC. AB@LM targets CRC tissue and releases BPQD and Abemaciclib. Under NIR light irradiation, BPQD generates ROS to induce ICD and activate DC and effector T cells. Abemaciclib induces direct apoptosis of colon cancer cells and inhibition of Tregs [353]. Copyright 2022, American Chemical Society.(B) Macrophage membrane-coated nanomaterials for the treatment of pancreatic cancer. MPGNPs and erlotinib target tumor tissues. MPGNPs released Gem and inhibited DNA synthesis in pancreatic cancer cells by promoting the dFdCMP-dFdCDP-dFdCTP signaling pathway. Erlotinib binds to EGFR and activates the PI3K/AKT/mTOR and Ras/Raf/MEK/ERK signaling pathways, thereby inhibiting the proliferation of pancreatic cancer cells [354]. Copyright 2021, American Chemical Society.(C) Macrophage-based microrobot for the treatment of CRC. Macrophages phagocytized PLGA-DTX-Fe3O4 to form a mixed-driven microrobot. Under the action of the EMA system, PLGA-DTX-Fe3O4 targets tumor spheres and delivers DTX, thereby leading to CRC cell apoptosis [356].Copyright 2016, Jiwon Han et al.(D) Macrophage-based microrobot for the treatment of pancreatic cancer. Macrophages engulf core/shell iron/iron oxide nanoparticles to form macrophage-based microrobots. Macrophage-based microrobots were injected into mice in a disseminated peritoneal pancreatic cancer model. Under the action of AMF, macrophage-based microrobots target the tumor tissue, generate heat, induce pancreatic cancer cell apoptosis, and promote immune cell infiltration. By FigDraw. CRC, Colorectal cancer; AB@LM, Artificial Assembled Macrophages; BPQD, Black phosphorus quantum dot; NIR, Near-infrared; ROS, Reactive oxygen species; ICD, Immunogenic cell death; DC, Dendritic cell; Tregs, Regulatory T cells; MPGNPs, Gemcitabine-loaded PLGA NPs with macrophage membrane coating; dFdCMP, Gemcitabine monophosphate; dFdCDP, Gemcitabine diphosphate; dFdCTP, gemcitabine triphosphate; EGFR, Epidermal Growth Factor Receptor; PI3K, Phosphoinositide 3-kinase; AKT, AGC serine/threonine kinases; mTOR, Mammalian/mechanistic target of rapamycin; Ras, Rat sarcoma; Raf, Rapidly accelerated fibrosarcoma; MEK, Mitogen-activated protein kinase; ERK, Extracellular signal-regulated kinase; PLGA, Poly-lactic-co-glycolic-acid; DTX, Docetaxel; PLGA-DTX-Fe3O4 NPs, Poly-lactic-co-glycolic-acid-Docetaxel-Fe3O4 nanoparticles

Possible Homo sapiens genes, matched automatically to the figure's text: NPS, HMGB1, EGFR, MTOR
